Organism: Vibrio parahaemolyticus serotype O3:K6 (strain RIMD 2210633)

Sub-pathway: sulfite from sulfate
Step 1 of 3: Sulfate adenylyltransferase subunit 2, gene cysD (VP0292), UniProt Q87SY0, EC 2.7.7.4
  sulfate + ATP + H(+) = adenosine 5'-phosphosulfate + diphosphate [RHEA:18133]
  Function: With CysN forms the ATP sulfurylase (ATPS) that catalyzes the adenylation of sulfate producing adenosine 5'-phosphosulfate (APS) and diphosphate, the first enzymatic step in sulfur assimilation pathway. APS synthesis involves the formation of a high-energy phosphoric-sulfuric acid anhydride bond driven by GTP hydrolysis by CysN coupled to ATP hydrolysis by CysD.
  Evidence for the pathway: by sequence model
Step 1 of 3: Sulfate adenylyltransferase subunit 1, gene cysN (VP0293), UniProt Q87SX9, EC 2.7.7.4
  sulfate + ATP + H(+) = adenosine 5'-phosphosulfate + diphosphate [RHEA:18133]
  Evidence for the pathway: by sequence model
Step 2 of 3: Adenylyl-sulfate kinase, gene cysC (VP0296), UniProt Q87SX6, EC 2.7.1.25
  adenosine 5'-phosphosulfate + ATP = 3'-phosphoadenylyl sulfate + ADP + H(+) [RHEA:24152]
  Function: Catalyzes the synthesis of activated sulfate.
  Evidence for the pathway: by sequence model
Step 3 of 3: Phosphoadenosine 5'-phosphosulfate reductase, gene cysH (VP2720), UniProt Q87L92, EC 1.8.4.8
  [thioredoxin]-disulfide + sulfite + adenosine 3',5'-bisphosphate + 2 H(+) = [thioredoxin]-dithiol + 3'-phosphoadenylyl sulfate [RHEA:11724]
  Location: Cytoplasm
  Evidence for the pathway: by sequence model

Sub-pathway: hydrogen sulfide from sulfite (NADPH route)
Step 1 of 1: Sulfite reductase [NADPH] hemoprotein beta-component, gene cysI (VP2721), UniProt Q87L91, EC 1.8.1.2
  hydrogen sulfide + 3 NADP(+) + 3 H2O = sulfite + 3 NADPH + 4 H(+) [RHEA:13801]
  Cofactors: siroheme, [4Fe-4S] cluster
  Evidence for the pathway: by sequence model
Step 1 of 1: Sulfite reductase [NADPH] flavoprotein alpha-component, gene cysJ (VP2722), UniProt Q87L90, EC 1.8.1.2
  hydrogen sulfide + 3 NADP(+) + 3 H2O = sulfite + 3 NADPH + 4 H(+) [RHEA:13801]
  Cofactors: FAD, FMN
  Evidence for the pathway: by sequence model

Pathway: hydrogen sulfide biosynthesis (sulfur metabolism) in Vibrio parahaemolyticus serotype O3:K6 (strain RIMD 2210633).
